A lipid-related gene of Danio rerio (LIPID MAPS Proteome Database).

Catalytic Activity: A very-long-chain (3R)-3-hydroxyacyl-CoA = a very-long-chain trans-2,3-dehydroacyl-CoA + H(2)O.
Function: Responsible for the dehydration step in very long-chain fatty acid (VLCFA) synthesis. Involved in Rac1-signaling pathways leading to the modulation of gene expression (By similarity). {ECO:0000250}.
Similarity: Belongs to the very long-chain fatty acids dehydratase HACD family. {ECO:0000305}.
Similarity: Contains 1 CS domain. {ECO:0000255 PROSITE- ProRule:PRU00547}.
Subcellular Location: Endoplasmic reticulum membrane {ECO:0000250}; Multi-pass membrane protein {ECO:0000250}.
GO function: lyase activity (IEA)
GO process: fatty acid biosynthetic process (IEA)
GO component: endoplasmic reticulum (IEA); integral component of membrane (IEA)
Domains: CS domain; HSP20-like chaperone; Protein-tyrosine phosphatase-like, PTPLA

The entry described above is ptplad1, protein tyrosine phosphatase-like A domain containing 1 (Danio rerio).